MNXR183094: reaction in the MetaNetX namespace

Reaction: UDP-N-acetyl-alpha-D-galactosamine + IV2Fuc-Lc4Cer = UDP + Type IA glycolipid
Not balanced or not checked.
Compounds:
- UDP-N-acetyl-alpha-D-galactosamine (MNXM1100890; chebi:67138), C17H25N3O17P2, charge -2, SMILES CC(=O)N[C@H]1[C@@H](OP(=O)([O-])OP(=O)([O-])OC[C@H]2O[C@@H](N3C=CC(=O)NC3=O)[C@H](O)[C@@H]2O)O[C@H](CO)[C@H](O)[C@@H]1O
- IV2Fuc-Lc4Cer (MNXM527566; seedM:cpd21535), C36H60N2O27*2, charge 0, SMILES [*]C(=O)N[C@@H](CO[C@@H]1O[C@H](CO)[C@@H](O[C@@H]2O[C@H](CO)[C@H](O)[C@H](O[C@@H]3O[C@H](CO)[C@@H](O)[C@H](O[C@@H]4O[C@H](CO)[C@H](O)[C@H](O)[C@H]4O[C@@H]4O[C@@H](C)[C@@H](O)[C@@H](O)[C@@H]4O)[C@H]3NC(C)=O)[C@H]2O)[C@H](O)[C@H]1O)[C@@H]([*])O
- UDP (MNXM1102128; chebi:58223), C9H11N2O12P2, charge -3, SMILES O=C1C=CN([C@@H]2O[C@H](COP(=O)([O-])OP(=O)([O-])[O-])[C@@H](O)[C@H]2O)C(=O)N1
- Type IA glycolipid (MNXM41055; biggM:acgalfucgalacglcgalgluside_hs), C59H102N3O32*, charge 0, SMILES [*]C(=O)N[C@@H](CO[C@@H]1O[C@H](CO)[C@@H](O[C@@H]2O[C@H](CO)[C@H](O)[C@H](O[C@@H]3O[C@H](CO)[C@@H](O)[C@H](O[C@@H]4O[C@H](CO)[C@H](O)[C@H](O[C@H]5O[C@H](CO)[C@H](O)[C@H](O)[C@H]5NC(C)=O)[C@H]4O[C@@H]4O[C@@H](C)[C@@H](O)[C@@H](O)[C@@H]4O)[C@H]3NC(C)=O)[C@H]2O)[C@H](O)[C@H]1O)[C@H](O)/C=C/CCCCCCCCCCCCC

The same reaction in each source database:
- ModelSEED rxn39630: UDP-N-acetyl-D-galactosamine + IV2Fuc-Lc4Cer = UDP + Type IA glycolipid
